A KEGG ortholog group

[Pathways]
* Sphingolipid signaling pathway (map04071)

[Diseases]
* Hereditary spastic paraplegia (H00266)

Name of this ortholog: serine palmitoyltransferase small subunit
KEGG ortholog K26384
Symbol: SPTSS

[Genes in model organisms]
* Homo sapiens (human): SPTSSB, SPTSSA
* Mus musculus (house mouse): Sptssa, Sptssb
* Drosophila melanogaster (fruit fly): ghi, CG34194, CG34293
* Caenorhabditis elegans (nematode): F13H10.8
* Arabidopsis thaliana (thale cress): AT1G06515, AT2G30942
* Rattus norvegicus (rat): Sptssb, Sptssa
* Danio rerio (zebrafish): sptssa, sptssb

[References]
* Han G et al. Identification of small subunits of mammalian serine palmitoyltransferase that confer distinct acyl-CoA substrate specificities. Proc Natl Acad Sci U S A 106:8186-91 (2009) doi:10.1073/pnas.0811269106
